BCOR: pathway-derived functional interactions
Reactome functional interaction network. Organism: Homo sapiens.

BCOR is functionally linked, without direction, to [same complex, shared input] HDAC5.
BCOR is functionally linked, without direction, to [same complex] BCL6.